# Phosphomannomutase 1 (PMM1, UniProt Q92871)

Organism: Homo sapiens
Cofactors: Magnesium
EC: 5.4.2.8
Copies in the complex: 2

## Reactions catalysed
D-Mannose 1-phosphate <=> Mannose 6-phosphate
Mannose 6-phosphate <=> D-Mannose 1-phosphate

## Function
Involved in the synthesis of the GDP-mannose and dolichol-phosphate-mannose required for a number of critical mannosyl transfer reactions. In addition, may be responsible for the degradation of glucose-1,6-bisphosphate in ischemic brain.